SNF3 (SGD:S000002353)
GO-CAM causal activity model. Organism: Saccharomyces cerevisiae S288C.

Annotated activities:
- SNF3 has D-glucose binding [author statement supported by traceable reference: PMID 10477308]
- SNF3 acts in fructose transmembrane transport [mutant phenotype: PMID 2046678]
- SNF3 acts in negative regulation of meiotic nuclear division [mutant phenotype: PMID 18616605]
- SNF3 acts in mannose transmembrane transport [mutant phenotype: PMID 2046678]
- SNF3 acts in D-glucose transmembrane transport [mutant phenotype: PMID 2046678]
- SNF3 acts in glucose mediated signaling pathway [mutant phenotype: PMID 9564039]
Other statements:
- SNF3 (located in cell periphery) [high throughput direct assay: PMID 26928762]
- SNF3 (located in plasma membrane) [direct assay: PMID 2406560]